PTS uptake system scrtach (SEED subsystem)

Functional roles, each with the reactions it catalyses.

Phosphocarrier protein of PTS system
  rxn02005: Phosphoenolpyruvate [inside] + TRHL [outside] => Pyruvate [inside] + Trehalose 6-phosphate [inside]
  rxn05226: D-Glucose [outside] + Phosphoenolpyruvate [inside] => Pyruvate [inside] + D-glucose-6-phosphate [inside]
  rxn05485: Phosphoenolpyruvate [inside] + N-Acetyl-D-glucosamine [outside] <=> Pyruvate [inside] + N-Acetyl-D-glucosamine 6-phosphate [inside]
  rxn05501: Phosphoenolpyruvate [inside] + Ursin [outside] => Pyruvate [inside] + Arbutin-6P [inside]
  rxn05560: Phosphoenolpyruvate [inside] + D-Fructose [outside] => Pyruvate [inside] + D-fructose-1-phosphate [inside]
  rxn05567: Phosphoenolpyruvate [inside] + Dulcose [outside] <=> Pyruvate [inside] + Galactitol 1-phosphate [inside]
  rxn05569: Phosphoenolpyruvate [inside] + GLUM [outside] <=> Pyruvate [inside] + D-Glucosamine phosphate [inside]
  rxn05607: Phosphoenolpyruvate [inside] + Maltose [outside] => Pyruvate [inside] + maltose-6-phosphate [inside]
  rxn05610: Phosphoenolpyruvate [inside] + D-Mannose [outside] => Pyruvate [inside] + D-mannose-6-phosphate [inside]
  rxn05617: Phosphoenolpyruvate [inside] + D-Mannitol [outside] => Pyruvate [inside] + D-mannitol, 1-(dihydrogenphosphate) [inside]
  rxn05647: Phosphoenolpyruvate [inside] + Salicin [outside] => Pyruvate [inside] + Salicin-6P [inside]
  rxn05655: Phosphoenolpyruvate [inside] + Sucrose [outside] <=> Pyruvate [inside] + 6-Phosphosucrose [inside]
  rxn10184: Phosphoenolpyruvate [inside] + Sorbitol [outside] => Pyruvate [inside] + D-glucitol 6-phosphate [inside]
Phosphoenolpyruvate-protein phosphotransferase of PTS system (EC 2.7.3.9)
  rxn02005: Phosphoenolpyruvate [inside] + TRHL [outside] => Pyruvate [inside] + Trehalose 6-phosphate [inside]
  rxn05226: D-Glucose [outside] + Phosphoenolpyruvate [inside] => Pyruvate [inside] + D-glucose-6-phosphate [inside]
  rxn05485: Phosphoenolpyruvate [inside] + N-Acetyl-D-glucosamine [outside] <=> Pyruvate [inside] + N-Acetyl-D-glucosamine 6-phosphate [inside]
  rxn05501: Phosphoenolpyruvate [inside] + Ursin [outside] => Pyruvate [inside] + Arbutin-6P [inside]
  rxn05560: Phosphoenolpyruvate [inside] + D-Fructose [outside] => Pyruvate [inside] + D-fructose-1-phosphate [inside]
  rxn05567: Phosphoenolpyruvate [inside] + Dulcose [outside] <=> Pyruvate [inside] + Galactitol 1-phosphate [inside]
  rxn05569: Phosphoenolpyruvate [inside] + GLUM [outside] <=> Pyruvate [inside] + D-Glucosamine phosphate [inside]
  rxn05607: Phosphoenolpyruvate [inside] + Maltose [outside] => Pyruvate [inside] + maltose-6-phosphate [inside]
  rxn05610: Phosphoenolpyruvate [inside] + D-Mannose [outside] => Pyruvate [inside] + D-mannose-6-phosphate [inside]
  rxn05617: Phosphoenolpyruvate [inside] + D-Mannitol [outside] => Pyruvate [inside] + D-mannitol, 1-(dihydrogenphosphate) [inside]
  rxn05647: Phosphoenolpyruvate [inside] + Salicin [outside] => Pyruvate [inside] + Salicin-6P [inside]
  rxn05655: Phosphoenolpyruvate [inside] + Sucrose [outside] <=> Pyruvate [inside] + 6-Phosphosucrose [inside]
  rxn10184: Phosphoenolpyruvate [inside] + Sorbitol [outside] => Pyruvate [inside] + D-glucitol 6-phosphate [inside]
PTS system, N-acetylglucosamine-specific IIB component (EC 2.7.1.69)
  rxn05485: Phosphoenolpyruvate [inside] + N-Acetyl-D-glucosamine [outside] <=> Pyruvate [inside] + N-Acetyl-D-glucosamine 6-phosphate [inside]
PTS system, N-acetylglucosamine-specific IIC component (EC 2.7.1.69)
  rxn05485: Phosphoenolpyruvate [inside] + N-Acetyl-D-glucosamine [outside] <=> Pyruvate [inside] + N-Acetyl-D-glucosamine 6-phosphate [inside]
PTS system, glucose-specific IIA component (EC 2.7.1.69)
  rxn05226: D-Glucose [outside] + Phosphoenolpyruvate [inside] => Pyruvate [inside] + D-glucose-6-phosphate [inside]
PTS system, glucose-specific IIB component (EC 2.7.1.69)
  rxn05226: D-Glucose [outside] + Phosphoenolpyruvate [inside] => Pyruvate [inside] + D-glucose-6-phosphate [inside]
PTS system, glucose-specific IIC component (EC 2.7.1.69)
  rxn05226: D-Glucose [outside] + Phosphoenolpyruvate [inside] => Pyruvate [inside] + D-glucose-6-phosphate [inside]
PTS system, beta-glucoside-specific IIA component (EC 2.7.1.69)
  rxn05501: Phosphoenolpyruvate [inside] + Ursin [outside] => Pyruvate [inside] + Arbutin-6P [inside]
  rxn05647: Phosphoenolpyruvate [inside] + Salicin [outside] => Pyruvate [inside] + Salicin-6P [inside]
PTS system, beta-glucoside-specific IIB component (EC 2.7.1.69)
  rxn05501: Phosphoenolpyruvate [inside] + Ursin [outside] => Pyruvate [inside] + Arbutin-6P [inside]
  rxn05647: Phosphoenolpyruvate [inside] + Salicin [outside] => Pyruvate [inside] + Salicin-6P [inside]
PTS system, beta-glucoside-specific IIC component (EC 2.7.1.69)
  rxn05501: Phosphoenolpyruvate [inside] + Ursin [outside] => Pyruvate [inside] + Arbutin-6P [inside]
  rxn05647: Phosphoenolpyruvate [inside] + Salicin [outside] => Pyruvate [inside] + Salicin-6P [inside]
PTS system, fructose-specific IIA component (EC 2.7.1.69)
  rxn05560: Phosphoenolpyruvate [inside] + D-Fructose [outside] => Pyruvate [inside] + D-fructose-1-phosphate [inside]
PTS system, fructose-specific IIB component (EC 2.7.1.69)
  rxn05560: Phosphoenolpyruvate [inside] + D-Fructose [outside] => Pyruvate [inside] + D-fructose-1-phosphate [inside]
PTS system, fructose-specific IIC component (EC 2.7.1.69)
  rxn05560: Phosphoenolpyruvate [inside] + D-Fructose [outside] => Pyruvate [inside] + D-fructose-1-phosphate [inside]

Class: Experimental Subsystems